Organism: Staphylococcus aureus (strain MRSA252)

Regulator: Arginine repressor, gene argR (SAR1598), UniProt Q6GGH8
  Location: Cytoplasm
  Function: Regulates arginine biosynthesis genes.

Sub-pathway: L-ornithine and N-acetyl-L-glutamate from L-glutamate and N(2)-acetyl-L-ornithine (cyclic)
Step 1 of 1: Arginine biosynthesis bifunctional protein ArgJ, gene argJ (SAR0184), UniProt Q6GKC3, EC 2.3.1.35, 2.3.1.1
  N(2)-acetyl-L-ornithine + L-glutamate = N-acetyl-L-glutamate + L-ornithine [RHEA:15349]
  L-glutamate + acetyl-CoA = N-acetyl-L-glutamate + CoA + H(+) [RHEA:24292]
  Location: Cytoplasm
  Evidence for the pathway: by sequence model

Sub-pathway: N(2)-acetyl-L-ornithine from L-glutamate
Step 1 of 4: Arginine biosynthesis bifunctional protein ArgJ, gene argJ (SAR0184), UniProt Q6GKC3, EC 2.3.1.35, 2.3.1.1
  N(2)-acetyl-L-ornithine + L-glutamate = N-acetyl-L-glutamate + L-ornithine [RHEA:15349]
  L-glutamate + acetyl-CoA = N-acetyl-L-glutamate + CoA + H(+) [RHEA:24292]
  Location: Cytoplasm
  Function: Catalyzes two activities which are involved in the cyclic version of arginine biosynthesis: the synthesis of N-acetylglutamate from glutamate and acetyl-CoA as the acetyl donor, and of ornithine by transacetylation between N(2)-acetylornithine and glutamate.
  Evidence for the pathway: by sequence model
Step 2 of 4: Acetylglutamate kinase, gene argB (SAR0183), UniProt Q6GKC4, EC 2.7.2.8
  N-acetyl-L-glutamate + ATP = N-acetyl-L-glutamyl 5-phosphate + ADP [RHEA:14629]
  Location: Cytoplasm
  Function: Catalyzes the ATP-dependent phosphorylation of N-acetyl-L-glutamate.
  Evidence for the pathway: by sequence model
Step 3 of 4: N-acetyl-gamma-glutamyl-phosphate reductase, gene argC (SAR0185), UniProt Q6GKC2, EC 1.2.1.38
  N-acetyl-L-glutamate 5-semialdehyde + phosphate + NADP(+) = N-acetyl-L-glutamyl 5-phosphate + NADPH + H(+) [RHEA:21588]
  Location: Cytoplasm
  Evidence for the pathway: by sequence model

Sub-pathway: carbamoyl phosphate from bicarbonate
Step 1 of 1: Carbamoyl phosphate synthase small chain, gene carA (SAR1178), UniProt Q6GHN3, EC 6.3.5.5
  hydrogencarbonate + L-glutamine + 2 ATP + H2O = carbamoyl phosphate + L-glutamate + 2 ADP + phosphate + 2 H(+) [RHEA:18633]
  L-glutamine + H2O = L-glutamate + NH4(+) [RHEA:15889]
  Function: Small subunit of the glutamine-dependent carbamoyl phosphate synthetase (CPSase). CPSase catalyzes the formation of carbamoyl phosphate from the ammonia moiety of glutamine, carbonate, and phosphate donated by ATP, constituting the first step of 2 biosynthetic pathways, one leading to arginine and/or urea and the other to pyrimidine nucleotides. The small subunit (glutamine amidotransferase) binds and cleaves glutamine to supply the large subunit with the substrate ammonia.
  Evidence for the pathway: by sequence model
Step 1 of 1: Carbamoyl phosphate synthase large chain, gene carB (SAR1179), UniProt Q6GHN2, EC 6.3.4.16, 6.3.5.5
  hydrogencarbonate + L-glutamine + 2 ATP + H2O = carbamoyl phosphate + L-glutamate + 2 ADP + phosphate + 2 H(+) [RHEA:18633]
  hydrogencarbonate + NH4(+) + 2 ATP = carbamoyl phosphate + 2 ADP + phosphate + 2 H(+) [RHEA:18029]
  Cofactors: Mg(2+), Mn(2+)
  Evidence for the pathway: by sequence model

Sub-pathway: L-arginine from L-ornithine and carbamoyl phosphate
Step 1 of 3: Ornithine carbamoyltransferase, gene argF (SAR1142), UniProt Q6GHR7, EC 2.1.3.3
  carbamoyl phosphate + L-ornithine = L-citrulline + phosphate + H(+) [RHEA:19513]
  Location: Cytoplasm
  Function: Reversibly catalyzes the transfer of the carbamoyl group from carbamoyl phosphate (CP) to the N(epsilon) atom of ornithine (ORN) to produce L-citrulline.
  Evidence for the pathway: by sequence model
Step 2 of 3: Argininosuccinate synthase, gene argG (SAR0923), UniProt Q6GIC7, EC 6.3.4.5
  L-citrulline + L-aspartate + ATP = 2-(N(omega)-L-arginino)succinate + AMP + diphosphate + H(+) [RHEA:10932]
  Location: Cytoplasm
  Evidence for the pathway: by sequence model
Step 3 of 3: Argininosuccinate lyase, gene argH (SAR0922), UniProt Q6GIC8, EC 4.3.2.1
  2-(N(omega)-L-arginino)succinate = fumarate + L-arginine [RHEA:24020]
  Location: Cytoplasm
  Evidence for the pathway: by sequence model

Pathway: L-arginine biosynthesis (amino-acid biosynthesis) in Staphylococcus aureus (strain MRSA252).
